Ortholog: MHC class II transactivator
KEGG ortholog K08060
Symbol: CIITA
EC: 2.7.11.1

[Pathways]
- Antigen processing and presentation (map04612)
- Toxoplasmosis (map05145)
- Tuberculosis (map05152)
- Influenza A (map05164)
- Primary immunodeficiency (map05340)

[Diseases]
- Rheumatoid arthritis (H00630)
- MHC class II deficiency (H00985)

[Functional classification]
- KEGG Orthology (KO) > Brite Hierarchies > Protein families: metabolism > Protein kinases
- KEGG Orthology (KO) > Brite Hierarchies > Protein families: signaling and cellular processes > Pattern recognition receptors
- Enzymes > 2. Transferases > 2.7  Transferring phosphorus-containing groups > 2.7.11  Protein-serine/threonine kinases > 2.7.11.1  non-specific serine/threonine protein kinase
- Protein kinases > Serine/threonine kinases: Other > TAF1 family
- Pattern recognition receptors > Cytoplasmic pattern recognition receptors > NOD-like receptors

[Genes in model organisms]
- Homo sapiens (human): CIITA
- Mus musculus (house mouse): Ciita
- Rattus norvegicus (rat): Ciita
- Danio rerio (zebrafish): ciita

[References]
- Hake SB et al. CIITA leucine-rich repeats control nuclear localization, in vivo recruitment to the major histocompatibility complex (MHC) class II enhanceosome, and MHC class II gene transactivation. Mol Cell Biol 20:7716-25 (2000) doi:10.1128/MCB.20.20.7716-7725.2000
- Steimle V et al. Complementation cloning of an MHC class II transactivator mutated in hereditary MHC class II deficiency (or bare lymphocyte syndrome). Cell 75:135-46 (1993) PMID:8402893
